Amino sugar and nucleotide sugar metabolism in Corynebacterium tuberculostearicum
Subsystem of Corynebacterium tuberculostearicum strain DSM 44922 (BioModels MODEL2407310001), a genome-scale metabolic model of Corynebacterium tuberculostearicum. It holds 16 reactions and 15 genes.
The model assigns no subsystems; reactions are grouped by the KEGG pathway of their KEGG reaction, so a group may be only a fragment of its pathway.

reaction | equation | compartment | EC | gene rule | PMID
Galactokinase | ATP + D-Galactose ⇌ ADP + Alpha-D-Galactose 1-phosphate + H+ | cytosol | 2.7.1.6 | WP_179387473.1 | -
Galactose 1 phosphate uridylyltransferase | Alpha-D-Galactose 1-phosphate + H+ + UTP ⇌ Diphosphate + UDPgalactose | cytosol | 2.7.7.10, 2.7.7.64 | WP_005326682.1 or WP_040425276.1 | -
UDPglucose 4-epimerase | UDPglucose ⇌ UDPgalactose | cytosol | 5.1.3.2 | WP_179386604.1 or I6I74_RS02045 [WP_179386807_1] | -
UTP-glucose-1-phosphate uridylyltransferase (irreversible) | D-Glucose 1-phosphate + H+ + UTP → Diphosphate + UDPglucose | cytosol | 2.7.7.64, 2.7.7.9 | WP_179386230.1 | -
Glucose-1-phosphate adenylyltransferase | ATP + D-Glucose 1-phosphate + H+ → ADPglucose + Diphosphate | cytosol | 2.7.7.27 | WP_179386329.1 | -
Mannose 1 phosphate guanylyltransferase | GTP + H+ + D-Mannose 1-phosphate → GDP-D-mannose + Diphosphate | cytosol | 2.7.7.13 | WP_179387501.1 | -
Mannose-1-phosphate guanylyltransferase (GDP) | GDP + H+ + D-Mannose 1-phosphate → GDP-D-mannose + Phosphate | cytosol | 2.7.7.22 | WP_179387501.1 | -
Phosphoglucosamine mutase | D-Glucosamine 1-phosphate ⇌ D-Glucosamine 6-phosphate | cytosol | 5.4.2.10 | WP_179387396.1 | -
Phosphomannomutase | D-Mannose 1-phosphate ⇌ D-Mannose 6-phosphate | cytosol | 5.4.2.8 | WP_005322425.1 or WP_179387358.1 | -
Mannose-6-phosphate isomerase | D-Mannose 6-phosphate ⇌ D-Fructose 6-phosphate | cytosol | 5.3.1.8 | WP_179387509.1 | -
UDP-N-acetyl-D-glucosamine 2-epimerase (Hydrolysis) | H2O + UDP-N-acetyl-D-glucosamine ⇌ N-Acetyl-D-mannosamine + H+ + UDP | cytosol | 3.2.1.183, 5.1.3.14, 5.1.3.7 | WP_179386820.1 | -
N-acetyl-D-mannosamine kinase | N-Acetyl-D-mannosamine + ATP → N-Acetyl-D-mannosamine 6-phosphate + ADP + H+ | cytosol | 2.7.1.60 | - | -
N-acetylmannosamine 6-phosphate epimerase | N-Acetyl-D-mannosamine 6-phosphate ⇌ N-Acetyl-D-glucosamine 6-phosphate | cytosol | 5.1.3.9 | - | -
UDP-N-acetylglucosamine 1-carboxyvinyltransferase | Phosphoenolpyruvate + UDP-N-acetyl-D-glucosamine → Phosphate + UDP-N-acetyl-3-O-(1-carboxyvinyl)-D-glucosamine | cytosol | 2.5.1.7 | WP_005325837.1 | -
UDP-N-acetylenolpyruvoylglucosamine reductase | H+ + NADPH + UDP-N-acetyl-3-O-(1-carboxyvinyl)-D-glucosamine → NADP+ + UDP-N-acetylmuramate | cytosol | 1.3.1.98 | WP_179387321.1 | -
UDP-N-acetylglucosamine 2-epimerase | UDP-N-acetyl-D-glucosamine (uacgam_c) → UDP-N-acetyl-D-glucosamine (uacmam_c) | cytosol | 5.1.3.14 | WP_179386820.1 | -

Genes: WP_179387473.1, WP_005326682.1, WP_040425276.1, WP_179386230.1, WP_179386329.1, WP_179387501.1, WP_179387509.1, WP_179387396.1, WP_005322425.1, WP_179387358.1, WP_179386820.1, WP_005325837.1, WP_179387321.1, WP_179386604.1, I6I74_RS02045